Organism: Homo sapiens
Source: PhosphoSitePlus regulatory sites

Modified sites with a known effect (3):
- Y132 phosphorylation: MFREDEGyIKEEERP | function: activity, inhibited | note: this site is required for channel suppression and channel endocytosis; gintonin inhibits Kv1.2 channel activity | PMID 15215309; 23769686
- Y415 phosphorylation: VIVSNFNyFYHRETE | domain Ion_trans | function: molecular association, regulation | protein binding: Cortactin (disrupted) | PMID 12151401
- Y417 phosphorylation: VSNFNYFyHRETEGE | domain Ion_trans | function: molecular association, regulation | protein binding: Cortactin (disrupted) | PMID 12151401

Protein: KCNA2 (potassium voltage-gated channel subfamily A member 2)
Protein type: Channel, potassium; Membrane protein, integral; Membrane protein, multi-pass
UniProt: P16389
